Possible Homo sapiens genes, matched automatically to the figure's text: PIK3CD, AKT1, PIK3CB, AKT2, AKT3, PIK3R5, PIK3R4, PIK3CA, KDR, PIK3CG, PIK3R3, VEGFA, PIK3R6

Caption: Binding of VEGFR2 with VEGFA causes autophosphorylation, which in turn causes activation of plc-γ-Raf kinase-MEK-MAP kinase and the PI3K/Akt pathway and promotes cell proliferation. Blocking this pathway inhibits cancer cell proliferation.
Paper: Phytochemicals Targeting VEGF and VEGF-Related Multifactors as Anticancer Therapy. Amna Parveen, et al. J Clin Med. 2019 Mar;8(3):350. PMC6462934, F3
Pathway figure: Phytochemicals Targeting VEGF and VEGF-Related Multifactors as Anticancer Therapy.
